Antiviral Potential of AdipoRon, an Adiponectin Receptor Agonist, Reveals the Ability of Zika Virus to Deregulate Adiponectin Receptor Expression
The Antiviral Potential of AdipoRon, an Adiponectin Receptor Agonist, Reveals the Ability of Zika Virus to Deregulate Adiponectin Receptor Expression. Daed El Safadi, et al. Viruses. 2024 Jan;16(1). PMC10820441, F6

Hypotheses for antiviral modes of action of AdipoR1/AMPK signaling and its PGC-1α and CPT1 axis on infection and ZIKV’s ability to interfere with these pathways

Automatic matches of the figure's words to Homo sapiens gene names (unchecked): PRKAA1, PRKAA2, PRKAB1, PRKAB2, PRKAG1, PRKAG2, PRKAG3, CPT1A, CPT2, CHPT1, PPARGC1A, ADIPOR1, HMOX1, PPARA, MAPK1, MAPK3, MAPK11, MAPK12, MAPK13, MAPK14, MAPK8, MAPK9, MAPK10
